Reaction: Anthracene-9,10-dihydrodiol = 9,10-Dihydroxyanthracene
Not balanced or not checked.
Compounds:
- Anthracene-9,10-dihydrodiol (MNXM6177; chebi:80377), C14H12O2, charge 0, SMILES OC1C2=CC=CC=C2C(O)C2=C1C=CC=C2
- 9,10-Dihydroxyanthracene (MNXM6982; chebi:80378), C14H10O2, charge 0, SMILES OC1=C2C=CC=CC2=C(O)C2=CC=CC=C21

The same reaction in each source database:
- KEGG: Anthracene-9,10-dihydrodiol <=> 9,10-Dihydroxyanthracene + 2 H+
- ModelSEED: Anthracene-9,10-dihydrodiol = 2 H+ + 9,10-Anthracenediol

Names: R07688
EC numbers: 1.1.-.-
Source identifiers: KEGG R07688, ModelSEED rxn07502
MetaNetX MNXR111281
